Organism: Homo sapiens
Source: TRRUST v2
Content: regulatory links found by sentence-based text mining and checked by hand

Targets, direction not stated (2):
- CYP3A4 (cytochrome P450 family 3 subfamily A member 4): PMID 19706729
- CYP3A7 (cytochrome P450 family 3 subfamily A member 7): PMID 19706729

Transcription factor: FOXA3 (forkhead box A3)
